Pathway: tetrahydrofolate interconversion
Organism: Rickettsia canadensis (strain McKiel)

Class: One-carbon metabolism

Member: Bifunctional protein FolD, gene folD (A1E_02990), UniProt A8EYV5, EC 1.5.1.5, 3.5.4.9
  (6R)-5,10-methylene-5,6,7,8-tetrahydrofolate + NADP(+) = (6R)-5,10-methenyltetrahydrofolate + NADPH [RHEA:22812]
  (6R)-5,10-methenyltetrahydrofolate + H2O = (6R)-10-formyltetrahydrofolate + H(+) [RHEA:23700]
  Function: Catalyzes the oxidation of 5,10-methylenetetrahydrofolate to 5,10-methenyltetrahydrofolate and then the hydrolysis of 5,10-methenyltetrahydrofolate to 10-formyltetrahydrofolate.
  Evidence for the pathway: by sequence model
Member: Serine hydroxymethyltransferase, gene glyA (A1E_04775), UniProt A8EZU3, EC 2.1.2.1
  (6R)-5,10-methylene-5,6,7,8-tetrahydrofolate + glycine + H2O = (6S)-5,6,7,8-tetrahydrofolate + L-serine [RHEA:15481]
  Cofactors: pyridoxal 5'-phosphate
  Location: Cytoplasm
  Evidence for the pathway: by sequence model
